Anemarrhena rhizome (JP19)
KEGG drug D06761

Properties:
Source: Anemarrhena asphodeloides
Component: Timosaponin A-I, Timosaponin A-III, Neogitogenin, Mangiferin, Isomangiferin, Nicotinic acid, Pantothenic acid, Sarsasaponin

Efficacy:
Antipyretic, Anti-ulcerative, Hypoglycemic

Classification:
Therapeutic category of drugs in Japan > 5  Crude drugs and Chinese medicine formulations > 51  Crude drugs > 510  Crude drugs > 5100  Crude drugs
Risk category of Japanese OTC drugs > Third-class OTC drugs > Crude drugs > Anemarrhena rhizome
Traditional Chinese Medicine in Japan > Crude drugs > Drugs for clearing heat > Drugs for clearing heat
Crude drugs > Monocot plants > Agavaceae (agave family)
Drugs listed in the Japanese Pharmacopoeia > Crude drugs

Comment:
Agavaceae (agave family) Anemarrhena rhizome
Major component: Timosaponin A-III
Therapeutic category: 5100
Product: D06761<JP>

Cross-references:
PubChem: 47208412
